D-ribose degradation in Actinobacillus succinogenes (strain ATCC 55618 / DSM 22257 / CCUG 43843 / 130Z)

Class: Carbohydrate metabolism

Sub-pathway: D-ribose 5-phosphate from beta-D-ribopyranose
Step 1 of 2: D-ribose pyranase, gene rbsD (Asuc_0194), UniProt A6VKS7, EC 5.4.99.62
  beta-D-ribopyranose = beta-D-ribofuranose [RHEA:25432]
  Location: Cytoplasm
  Evidence for the pathway: by sequence model
